Cutaneous lupus erythematosus
KEGG disease H01595
Category: Immune system disease; Skin disease

Cutaneous lupus erythematosus (CLE) is the skin-related form of lupus erythematosus (LE), with a broad spectrum of clinical manifestations and a variable course. CLE is a frequent finding in patients with systemic lupus erythematosus (SLE) and can also exist as a single entity without associated systemic autoimmunity (LE-specific skin disease). Despite ongoing research into the cause of CLE, it remains unclear how CLE relates to SLE pathogenesis. LE-specific skin disease includes the subtypes of CLE such as acute cutaneous LE (ACLE), subacute cutaneous LE (SCLE), chronic cutaneous LE (CCLE), and intermittent CLE (ICLE). ACLE is characterized by malar rash or maculopapular eruption on sun exposed areas. SCLE characteristically presents as annular or psoriasiform plaques in a photo distribution. CCLE can be further divided into discoid lupus erythematosus (DLE), LE profundus (LEP), chilblain LE (CLE), and LE tumidus (LET). The pathogenesis of CLE is multifactorial and involves genetic predisposition, environmental triggers, and abnormalities in the immune response. It has been reported that many genetic risk factors for CLE involve HLA or interferon-related pathways. Corticosteroids and antimalarials were considered as the most suitable and effective systemic drugs for CLE patients.

Drugs
Triamcinolone hexacetonide
Methylprednisolone acetate
Hydroxychloroquine sulfate

Classification
Human diseases in ICD-11 classification > 14 Diseases of the skin > Inflammatory dermatoses > Cutaneous lupus erythematosus > EB50  Subacute cutaneous lupus erythematosus
Human diseases in ICD-11 classification > 14 Diseases of the skin > Inflammatory dermatoses > Cutaneous lupus erythematosus > EB51  Chronic cutaneous lupus erythematosus

Comment
See also H00080 Systemic lupus erythematosus, and H00291 Familial chilblain lupus (FCL).

Cross-references
ICD-11: EB50 EB51
ICD-10: L93
MeSH: D008178

References
Stannard JN and Kahlenberg JM. Cutaneous lupus erythematosus: updates on pathogenesis and associations with systemic lupus. Curr Opin Rheumatol 28:453-9 (2016) doi:10.1097/BOR.0000000000000308
Kuhn A et al. Clinical manifestations of cutaneous lupus erythematosus. J Dtsch Dermatol Ges 5:1124-37 (2007) doi:10.1111/j.1610-0387.2007.06554.x
Chasset F et al. The effect of increasing the dose of hydroxychloroquine (HCQ) in patients with refractory cutaneous lupus erythematosus (CLE): An open-label prospective pilot study. J Am Acad Dermatol 74:693-699.e3 (2016) PMID:26850655 [drug]
